MNXR122732: RXN-924.c

Reaction: NADP(+) + 2 e(-) = NADPH
Not balanced or not checked.
Compounds:
- NADP(+) (MNXM5; chebi:58349), C21H25N7O17P3, charge -3, SMILES NC(=O)C1=CC=C[N+]([C@@H]2O[C@H](COP(=O)([O-])OP(=O)([O-])OC[C@H]3O[C@@H](N4C=NC5=C4N=CN=C5N)[C@H](OP(=O)([O-])[O-])[C@@H]3O)[C@@H](O)[C@H]2O)=C1
- e(-) (MNXM861; chebi:10545)
- NADPH (MNXM738702; chebi:57783), C21H26N7O17P3, charge -4, SMILES NC(=O)C1=CN([C@@H]2O[C@H](COP(=O)([O-])OP(=O)([O-])OC[C@H]3O[C@@H](N4C=NC5=C4N=CN=C5N)[C@H](OP(=O)([O-])[O-])[C@@H]3O)[C@@H](O)[C@H]2O)C=CC1

The same reaction in each source database:
- MetaCyc RXN-924: NADP+ + H+ + 2 E- => NADPH
- ModelSEED rxn25467 (RXN-924.c): 2 NADP + 2 H+ + 4 e- = 2 NADPH
- ModelSEED rxn28447 (RXN-924.d): 2 NADP + 2 H+ + 4 e- = 2 NADPH
- ModelSEED rxn47941: NADP + H+ + 2 e- = NADPH
